Compound: AgrD1 peptide
KEGG compound C21245

Properties:
Sequence: Asn Ser Thr Cys Pro Trp Ile Ile (Thioester bridge: 4-8)
Type: Peptide
Organism: Peptoclostridium difficile [CDL:CDR20291_2639]

Pathways:
Two-component system (map02020)
Quorum sensing (map02024)

Cross-references:
PubChem: 316933525
